# lymphoma

Organism: Mus musculus
Source: PhosphoSitePlus disease-associated sites

Proteins with other changes (1):
- Trp53 (transformation related protein 53): S312-p mutation of site (S309AA mice are mor suseptible to lymphoma and liver tumors after IR exposure.); PMID 20962274
